Relations of Homo sapiens GLIPR1L2 in Comparative Toxicogenomics Database, through Pathway Commons
This database curates links between chemicals and genes. Its gene-to-gene pairs are inferred by rule, often only because both genes are linked to the same chemical, so the cited papers may not show a direct effect.

GLIPR1L2 has its expression controlled by INS [PMID 28628672].
GLIPR1L2 is affected by 3-isobutyl-1-methyl-7H-xanthine [PMID 28628672]; S-(1,2-dichlorovinyl)-L-cysteine [PMID 35811015]; aflatoxin B1 [PMID 27153756]; bisphenol A [PMID 28628672]; bisphenol F [PMID 28628672]; dexamethasone [PMID 28628672]; indometacin [PMID 28628672]; lipopolysaccharide [PMID 35811015]; pentanal [PMID 26079696]; silicon dioxide [PMID 25895662]; valproic acid [PMID 29154799].